3-(9Z-octadecenoyl)-sn-glycero-1-phospho-(3'-(9Z-octadecenoyl)-1'-sn-glycerol) + H2O = 3-(9Z-octadecenoyl)-sn-glycero-1-phospho-(1'-sn-glycerol) + (9Z)-octadecenoate + H(+)
Rhea reaction RHEA:55712

Left side:
- 3-(9Z-octadecenoyl)-sn-glycero-1-phospho-(3'-(9Z-octadecenoyl)-1'-sn-glycerol) [(S,S)-bis-(3-oleoylglycero)-1-phosphate(1−)]: CHEBI:139150; formula C42H78O10P, charge -1; SMILES CCCCCCCC/C=C\CCCCCCCC(=O)OC[C@H](O)COP(=O)([O-])OC[C@@H](O)COC(=O)CCCCCCC/C=C\CCCCCCCC
- H2O [water]: CHEBI:15377; formula H2O, charge 0; SMILES O
Right side:
- 3-(9Z-octadecenoyl)-sn-glycero-1-phospho-(1'-sn-glycerol) [(S,S)-3-oleoylglycero-1-phospho-1'-glycerol(1−)]: CHEBI:139152; formula C24H46O9P, charge -1; SMILES CCCCCCCC/C=C\CCCCCCCC(=O)OC[C@H](O)COP(=O)([O-])OC[C@@H](O)CO
- (9Z)-octadecenoate [oleate]: CHEBI:30823; formula C18H33O2, charge -1; SMILES CCCCCCCC/C=C\CCCCCCCC(=O)[O-]
- H(+) [hydron]: CHEBI:15378; formula H, charge 1; SMILES [H+]
Reaction SMILES (left to right): CCCCCCCC/C=C\CCCCCCCC(=O)OC[C@H](O)COP(=O)([O-])OC[C@@H](O)COC(=O)CCCCCCC/C=C\CCCCCCCC.[H]O[H]>>CCCCCCCC/C=C\CCCCCCCC(=O)OC[C@H](O)COP(=O)([O-])OC[C@@H](O)CO.CCCCCCCC/C=C\CCCCCCCC(=O)[O-].[H+]
Status: approved, chemically balanced.
Specific form of: a 3-acyl-sn-glycero-1-phospho-(3'-acyl-1'-sn-glycerol) + H2O = a 3-acyl-sn-glycero-1-phospho-(1'-sn-glycerol) + a fatty acid + H(+) (RHEA:85303)

Enzymes curated in Swiss-Prot (6 proteins, 5 organisms):
- Homo sapiens (Human): ABHD6, Monoacylglycerol lipase ABHD6 (Q9BV23; physiological direction left-to-right; experimental; PMID:26491015)
- Mus musculus (Mouse): Abhd6, Monoacylglycerol lipase ABHD6 (Q8R2Y0; physiological direction left-to-right; experimental; PMID:26491015)
- Bos taurus (Bovine): ABHD6, Monoacylglycerol lipase ABHD6 (Q1LZ86; physiological direction left-to-right; by similarity)
- Rattus norvegicus (Rat): Abhd6, Monoacylglycerol lipase ABHD6 (Q5XI64; physiological direction left-to-right; by similarity)
- Xenopus laevis (African clawed frog): abhd6-a, Monoacylglycerol lipase abhd6-A (Q6GLL2; physiological direction left-to-right; by similarity); abhd6-b, Monoacylglycerol lipase abhd6-B (Q7SY73; physiological direction left-to-right; by similarity)

Literature: PMID:38447580, PMID:40335701, PMID:26491015
